Riboflavin biosynthesis in Staphylococcus aureus

Class: Cofactor biosynthesis

Sub-pathway: riboflavin from 2-hydroxy-3-oxobutyl phosphate and 5-amino-6-(D-ribitylamino)uracil
Step 1 of 2: 6,7-dimethyl-8-ribityllumazine synthase, gene ribH, UniProt P0C600, EC 2.5.1.78
  (2S)-2-hydroxy-3-oxobutyl phosphate + 5-amino-6-(D-ribitylamino)uracil = 6,7-dimethyl-8-(1-D-ribityl)lumazine + phosphate + 2 H2O + H(+) [RHEA:26152]
  Evidence for the pathway: by sequence model
